probable short-chain dehydrogenase (PA3173); also called yciK

Organism: Pseudomonas aeruginosa PAO1
Location: Cytoplasmic
General function: metabolic process
Specific function: oxidoreductase activity